MNXR186180: reaction in the MetaNetX namespace

Reaction: 4-coumaroyl-3',4'-dihydroxyphenyllactate + Reduced flavin + O2 = Flavin + (R)-rosmarinate + H2O
Not balanced or not checked.
Compounds:
- 4-coumaroyl-3',4'-dihydroxyphenyllactate (MNXM10183; metacycM:CPD-6978), C18H15O7, charge -1, SMILES O=C(/C=C/C1=CC=C(O)C=C1)O[C@H](CC1=CC(O)=C(O)C=C1)C(=O)[O-]
- Reduced flavin (MNXM728242; seedM:cpd21035), C12H11N4O2*, charge 0, SMILES [*]N1C2=CC(C)=C(C)C=C2NC2C(=O)NC(=O)N=C21
- O2 (MNXM735438; chebi:15379), O2, charge 0, SMILES O=O
- Flavin (MNXM729101; seedM:cpd11630), C12H9N4O2*, charge 0, SMILES [*]N1C2=CC(C)=C(C)C=C2N=C2C(=O)NC(=O)N=C21
- (R)-rosmarinate (MNXM731509; chebi:71493), C18H15O8, charge -1, SMILES O=C(/C=C/C1=CC=C(O)C(O)=C1)O[C@H](CC1=CC(O)=C(O)C=C1)C(=O)[O-]
- H2O (WATER; mnx:WATER), H2O, charge 0, SMILES [H]O[H]

The same reaction in each source database:
- ModelSEED rxn45232: O2 + Reduced flavin + 4-coumaroyl-3',4'-dihydroxyphenyllactate = H2O + H+ + Rosmarinate + Flavin
